MNXR201779: reaction in the MetaNetX namespace

Reaction: reduced [NADPH--hemoprotein reductase] (MNXM1090405) + O2 (MNXM735438) + secologanin (MNXM823) = oxidized [NADPH--hemoprotein reductase] (MNXM1090406) + secoxyloganin (MNXM681351) + H2O (WATER)
Not balanced or not checked.
Compounds:
- reduced [NADPH--hemoprotein reductase] (MNXM1090405; rheaG:11964)
- O2 (MNXM735438; chebi:15379), O2, charge 0, SMILES O=O
- secologanin (MNXM823; chebi:18002), C17H24O10, charge 0, SMILES C=C[C@H]1[C@H](O[C@@H]2O[C@H](CO)[C@@H](O)[C@H](O)[C@H]2O)OC=C(C(=O)OC)[C@H]1CC=O
- oxidized [NADPH--hemoprotein reductase] (MNXM1090406; rheaG:11965)
- secoxyloganin (MNXM681351; chebi:192364), C17H23O11, charge -1, SMILES C=C[C@H]1[C@H](O[C@@H]2O[C@H](CO)[C@@H](O)[C@H](O)[C@H]2O)OC=C(C(=O)OC)[C@H]1CC(=O)[O-]
- H2O (WATER; mnx:WATER), H2O, charge 0, SMILES [H]O[H]

The same reaction in each source database:
- Rhea 72667: secologanin + reduced [NADPH--hemoprotein reductase] + O2 = secoxyloganin + oxidized [NADPH--hemoprotein reductase] + H2O + 2 H(+)
